Dextran Sulfate (part 4 of 16)
Mus musculus, Comparative Toxicogenomics Database, MeSH D016264

- [Dextran Sulfate co-treated with bisphenol A] results in decreased expression of CTSL protein (PMID 35999755)
- [titanium dioxide co-treated with Azoxymethane co-treated with Dextran Sulfate] results in decreased expression of CTSL mRNA (PMID 29950665)
- Erianin inhibits the reaction [Dextran Sulfate results in decreased expression of CTSS protein] (PMID 32272095)
- [titanium dioxide co-treated with Azoxymethane co-treated with Dextran Sulfate] results in increased expression of CUBN mRNA (PMID 29950665)
- [titanium dioxide co-treated with Azoxymethane co-treated with Dextran Sulfate] results in increased expression of CX3CR1 mRNA (PMID 29950665)
- [titanium dioxide co-treated with Azoxymethane co-treated with Dextran Sulfate] results in increased expression of CXADR mRNA (PMID 29950665)
- 17-hydroxy-4,7,10,13,15,19-docosahexaenoic acid inhibits the reaction [Dextran Sulfate results in increased expression of CXCL1 protein] (PMID 21724996)
- [Azoxymethane co-treated with Dextran Sulfate] results in increased expression of CXCL1 protein (PMID 34273909)
- Benzo(a)pyrene inhibits the reaction [Dextran Sulfate results in increased expression of CXCL1 mRNA] (PMID 34998820)
- resolvin D1 inhibits the reaction [Dextran Sulfate results in increased expression of CXCL1 protein] (PMID 21724996)
- resolvin D2 inhibits the reaction [Dextran Sulfate results in increased expression of CXCL1 protein] (PMID 21724996)
- Tetrachlorodibenzodioxin inhibits the reaction [Dextran Sulfate results in increased secretion of CXCL1 protein] (PMID 21858153)
- [titanium dioxide co-treated with Azoxymethane co-treated with Dextran Sulfate] results in decreased expression of CXCL1 mRNA (PMID 29950665)
- [Azoxymethane co-treated with Dextran Sulfate] results in decreased expression of CXCL10 mRNA (PMID 25026504)
- isoliquiritigenin inhibits the reaction [[Azoxymethane co-treated with Dextran Sulfate] results in decreased expression of CXCL10 mRNA] (PMID 25026504)
- [titanium dioxide co-treated with Azoxymethane co-treated with Dextran Sulfate] results in decreased expression of CXCL14 mRNA (PMID 29950665)
- evodiamine inhibits the reaction [Dextran Sulfate results in increased expression of CXCL15 protein] (PMID 35362542)
- 17-hydroxy-4,7,10,13,15,19-docosahexaenoic acid inhibits the reaction [Dextran Sulfate results in increased expression of CXCL2 protein] (PMID 21724996)
- Benzo(a)pyrene inhibits the reaction [Dextran Sulfate results in increased expression of CXCL2 mRNA] (PMID 34998820)
- Qingdai compound inhibits the reaction [Dextran Sulfate results in increased expression of CXCL2 mRNA] (PMID 32033881)
- resolvin D1 inhibits the reaction [Dextran Sulfate results in increased expression of CXCL2 protein] (PMID 21724996)
- resolvin D2 inhibits the reaction [Dextran Sulfate results in increased expression of CXCL2 protein] (PMID 21724996)
- [titanium dioxide co-treated with Azoxymethane co-treated with Dextran Sulfate] results in decreased expression of CXCL5 mRNA (PMID 29950665)
- Erianin inhibits the reaction [Dextran Sulfate results in increased expression of CXCL8 protein] (PMID 32272095)
- Sulfasalazine inhibits the reaction [Dextran Sulfate results in increased expression of CXCL8 protein] (PMID 32272095)
- [titanium dioxide co-treated with Azoxymethane co-treated with Dextran Sulfate] results in decreased expression of CXCR2 mRNA (PMID 29950665)
- [titanium dioxide co-treated with Azoxymethane co-treated with Dextran Sulfate] results in decreased expression of CYFIP1 mRNA (PMID 29950665)
- [titanium dioxide co-treated with Azoxymethane co-treated with Dextran Sulfate] results in decreased expression of CYFIP2 mRNA (PMID 29950665)
- evodiamine inhibits the reaction [Dextran Sulfate results in decreased expression of CYGB protein] (PMID 35362542)
- 6-formylindolo(3,2-b)carbazole inhibits the reaction [Dextran Sulfate results in decreased expression of CYP1A1 mRNA] (PMID 29680209)
- 6-formylindolo(3,2-b)carbazole inhibits the reaction [Dextran Sulfate results in decreased expression of CYP1A1 protein] (PMID 29680209)
- Dextran Sulfate inhibits the reaction [Benzo(a)pyrene results in increased expression of CYP1A1 mRNA] (PMID 34998820)
- [titanium dioxide co-treated with Azoxymethane co-treated with Dextran Sulfate] results in increased expression of CYP21A1 mRNA (PMID 29950665)
- [titanium dioxide co-treated with Azoxymethane co-treated with Dextran Sulfate] results in increased expression of CYP27B1 mRNA (PMID 29950665)
- [titanium dioxide co-treated with Azoxymethane co-treated with Dextran Sulfate] results in decreased expression of CYP2B10 mRNA (PMID 29950665)
- [titanium dioxide co-treated with Azoxymethane co-treated with Dextran Sulfate] results in increased expression of CYP2B13 mRNA (PMID 29950665)
- [titanium dioxide co-treated with Azoxymethane co-treated with Dextran Sulfate] results in decreased expression of CYP2C23 mRNA (PMID 29950665)
- [titanium dioxide co-treated with Azoxymethane co-treated with Dextran Sulfate] results in increased expression of CYP2C29 mRNA (PMID 29950665)
- [titanium dioxide co-treated with Azoxymethane co-treated with Dextran Sulfate] results in increased expression of CYP2C38 mRNA (PMID 29950665)
- [titanium dioxide co-treated with Azoxymethane co-treated with Dextran Sulfate] results in increased expression of CYP2C40 mRNA (PMID 29950665)
- [titanium dioxide co-treated with Azoxymethane co-treated with Dextran Sulfate] results in increased expression of CYP2C50 mRNA (PMID 29950665)
- [titanium dioxide co-treated with Azoxymethane co-treated with Dextran Sulfate] results in increased expression of CYP2C55 mRNA (PMID 29950665)
- [titanium dioxide co-treated with Azoxymethane co-treated with Dextran Sulfate] results in increased expression of CYP2C65 mRNA (PMID 29950665)
- [titanium dioxide co-treated with Azoxymethane co-treated with Dextran Sulfate] results in increased expression of CYP2C66 mRNA (PMID 29950665)
- [titanium dioxide co-treated with Azoxymethane co-treated with Dextran Sulfate] results in increased expression of CYP2C67 mRNA (PMID 29950665)
- [titanium dioxide co-treated with Azoxymethane co-treated with Dextran Sulfate] results in increased expression of CYP2C68 mRNA (PMID 29950665)
- [titanium dioxide co-treated with Azoxymethane co-treated with Dextran Sulfate] results in increased expression of CYP2C69 mRNA (PMID 29950665)
- [titanium dioxide co-treated with Azoxymethane co-treated with Dextran Sulfate] results in increased expression of CYP2D10 mRNA (PMID 29950665)
- [titanium dioxide co-treated with Azoxymethane co-treated with Dextran Sulfate] results in increased expression of CYP2D11 mRNA (PMID 29950665)
- [titanium dioxide co-treated with Azoxymethane co-treated with Dextran Sulfate] results in increased expression of CYP2D12 mRNA (PMID 29950665)
- [titanium dioxide co-treated with Azoxymethane co-treated with Dextran Sulfate] results in increased expression of CYP2D26 mRNA (PMID 29950665)
- [titanium dioxide co-treated with Azoxymethane co-treated with Dextran Sulfate] results in increased expression of CYP2D9 mRNA (PMID 29950665)
- [titanium dioxide co-treated with Azoxymethane co-treated with Dextran Sulfate] results in increased expression of CYP2J13 mRNA (PMID 29950665)
- [titanium dioxide co-treated with Azoxymethane co-treated with Dextran Sulfate] results in increased expression of CYP2J6 mRNA (PMID 29950665)
- [titanium dioxide co-treated with Azoxymethane co-treated with Dextran Sulfate] results in increased expression of CYP2J8 mRNA (PMID 29950665)
- [titanium dioxide co-treated with Azoxymethane co-treated with Dextran Sulfate] results in increased expression of CYP2J9 mRNA (PMID 29950665)
- Cholecalciferol inhibits the reaction [Dextran Sulfate results in decreased expression of CYP2R1 protein] (PMID 38588969)
- [titanium dioxide co-treated with Azoxymethane co-treated with Dextran Sulfate] results in increased expression of CYP2R1 mRNA (PMID 29950665)
- [titanium dioxide co-treated with Azoxymethane co-treated with Dextran Sulfate] results in increased expression of CYP2S1 mRNA (PMID 29950665)
- [titanium dioxide co-treated with Azoxymethane co-treated with Dextran Sulfate] results in increased expression of CYP3A11 mRNA (PMID 29950665)
- [titanium dioxide co-treated with Azoxymethane co-treated with Dextran Sulfate] results in increased expression of CYP3A13 mRNA (PMID 29950665)
- [titanium dioxide co-treated with Azoxymethane co-treated with Dextran Sulfate] results in increased expression of CYP3A16 mRNA (PMID 29950665)
- [titanium dioxide co-treated with Azoxymethane co-treated with Dextran Sulfate] results in increased expression of CYP4A10 mRNA (PMID 29950665)
- [titanium dioxide co-treated with Azoxymethane co-treated with Dextran Sulfate] results in increased expression of CYP4A14 mRNA (PMID 29950665)
- [titanium dioxide co-treated with Azoxymethane co-treated with Dextran Sulfate] results in increased expression of CYP4B1 mRNA (PMID 29950665)
- [titanium dioxide co-treated with Azoxymethane co-treated with Dextran Sulfate] results in increased expression of CYP4F13 mRNA (PMID 29950665)
- [titanium dioxide co-treated with Azoxymethane co-treated with Dextran Sulfate] results in increased expression of CYP4F14 mRNA (PMID 29950665)
- [titanium dioxide co-treated with Azoxymethane co-treated with Dextran Sulfate] results in increased expression of CYP4F17 mRNA (PMID 29950665)
- [titanium dioxide co-treated with Azoxymethane co-treated with Dextran Sulfate] results in decreased expression of CYP4F39 mRNA (PMID 29950665)
- [titanium dioxide co-treated with Azoxymethane co-treated with Dextran Sulfate] results in increased expression of CYP4F40 mRNA (PMID 29950665)
- [titanium dioxide co-treated with Azoxymethane co-treated with Dextran Sulfate] results in decreased expression of CYP7B1 mRNA (PMID 29950665)
- evodiamine inhibits the reaction [Dextran Sulfate results in decreased expression of DAPK3 protein] (PMID 35362542)
- Erianin inhibits the reaction [Dextran Sulfate results in decreased expression of DBT protein] (PMID 32272095)
- Erianin inhibits the reaction [Dextran Sulfate results in increased expression of DCN protein] (PMID 32272095)
- [titanium dioxide co-treated with Azoxymethane co-treated with Dextran Sulfate] results in decreased expression of DCN mRNA (PMID 29950665)
- evodiamine inhibits the reaction [Dextran Sulfate results in decreased expression of DCTN3 protein] (PMID 35362542)
- [titanium dioxide co-treated with Azoxymethane co-treated with Dextran Sulfate] results in decreased expression of DDR2 mRNA (PMID 29950665)
- evodiamine inhibits the reaction [Dextran Sulfate results in increased expression of DDX23 protein] (PMID 35362542)
- [titanium dioxide co-treated with Azoxymethane co-treated with Dextran Sulfate] results in decreased expression of DGKB mRNA (PMID 29950665)
- [titanium dioxide co-treated with Azoxymethane co-treated with Dextran Sulfate] results in increased expression of DGKI mRNA (PMID 29950665)
- evodiamine inhibits the reaction [Dextran Sulfate results in decreased expression of DHDH protein] (PMID 35362542)
- evodiamine inhibits the reaction [Dextran Sulfate results in increased expression of DHODH protein] (PMID 35362542)
- evodiamine inhibits the reaction [Dextran Sulfate results in increased expression of DIAPH1 protein] (PMID 35362542)
- celastrol inhibits the reaction [[Dextran Sulfate co-treated with Azoxymethane] results in increased expression of DKK2 mRNA] (PMID 31715269)
- [Dextran Sulfate co-treated with Azoxymethane] results in increased expression of DKK2 mRNA (PMID 31715269)
- [titanium dioxide co-treated with Azoxymethane co-treated with Dextran Sulfate] results in decreased expression of DLK1 mRNA (PMID 29950665)
- [Benzo(a)pyrene co-treated with Dextran Sulfate] results in increased expression of DMPK mRNA (PMID 26271895)
- evodiamine inhibits the reaction [Dextran Sulfate results in decreased expression of DNAJB4 protein] (PMID 35362542)
- Erianin inhibits the reaction [Dextran Sulfate results in increased expression of DNAJC10 protein] (PMID 32272095)
- [titanium dioxide co-treated with Azoxymethane co-treated with Dextran Sulfate] results in decreased expression of DNM1 mRNA (PMID 29950665)
- [titanium dioxide co-treated with Azoxymethane co-treated with Dextran Sulfate] results in decreased expression of DNM3 mRNA (PMID 29950665)
- evodiamine inhibits the reaction [Dextran Sulfate results in decreased expression of DOCK1 protein] (PMID 35362542)
- [titanium dioxide co-treated with Azoxymethane co-treated with Dextran Sulfate] results in decreased expression of DOK2 mRNA (PMID 29950665)
- [Dextran Sulfate co-treated with bisphenol A] results in decreased expression of DPEP1 protein (PMID 35999755)
- Erianin inhibits the reaction [Dextran Sulfate results in increased expression of DPEP1 protein] (PMID 32272095)
- [Dextran Sulfate co-treated with bisphenol A] results in decreased expression of DPEP2 protein (PMID 35999755)
- [titanium dioxide co-treated with Azoxymethane co-treated with Dextran Sulfate] results in decreased expression of DPEP2 mRNA (PMID 29950665)
- [titanium dioxide co-treated with Azoxymethane co-treated with Dextran Sulfate] results in increased expression of DPYD mRNA (PMID 29950665)
- [titanium dioxide co-treated with Azoxymethane co-treated with Dextran Sulfate] results in increased expression of DRD4 mRNA (PMID 29950665)
- [titanium dioxide co-treated with Azoxymethane co-treated with Dextran Sulfate] results in increased expression of DRD5 mRNA (PMID 29950665)
- [titanium dioxide co-treated with Azoxymethane co-treated with Dextran Sulfate] results in decreased expression of DTX1 mRNA (PMID 29950665)
- DUSP1 protein affects the reaction [Butylated Hydroxyanisole affects the reaction [Dextran Sulfate affects the expression of IL6 protein]] (PMID 30844440)
- DUSP1 protein affects the reaction [Butylated Hydroxyanisole affects the reaction [Dextran Sulfate affects the expression of TNF protein]] (PMID 30844440)
- DUSP1 protein affects the reaction [Butylated Hydroxyanisole inhibits the reaction [Dextran Sulfate results in increased expression of PTGS2 protein]] (PMID 30844440)
- DUSP1 protein affects the reaction [Resveratrol affects the reaction [Dextran Sulfate affects the expression of IL6 protein]] (PMID 30844440)
- DUSP1 protein affects the reaction [Resveratrol affects the reaction [Dextran Sulfate affects the expression of TNF protein]] (PMID 30844440)
- DUSP1 protein affects the reaction [Resveratrol inhibits the reaction [Dextran Sulfate results in increased expression of PTGS2 protein]] (PMID 30844440)
- DUSP1 protein affects the susceptibility to [Azoxymethane co-treated with Dextran Sulfate] (PMID 30844440)
- [titanium dioxide co-treated with Azoxymethane co-treated with Dextran Sulfate] results in increased expression of ECI1 mRNA (PMID 29950665)
- Erianin inhibits the reaction [Dextran Sulfate results in decreased expression of ECPAS protein] (PMID 32272095)
- evodiamine inhibits the reaction [Dextran Sulfate results in increased expression of ECPAS protein] (PMID 35362542)
- [titanium dioxide co-treated with Azoxymethane co-treated with Dextran Sulfate] results in decreased expression of EDA mRNA (PMID 29950665)
- [titanium dioxide co-treated with Azoxymethane co-treated with Dextran Sulfate] results in decreased expression of EDA2R mRNA (PMID 29950665)
- [titanium dioxide co-treated with Azoxymethane co-treated with Dextran Sulfate] results in decreased expression of EDN1 mRNA (PMID 29950665)
- [titanium dioxide co-treated with Azoxymethane co-treated with Dextran Sulfate] results in increased expression of EDN2 mRNA (PMID 29950665)
- [titanium dioxide co-treated with Azoxymethane co-treated with Dextran Sulfate] results in decreased expression of EDNRA mRNA (PMID 29950665)
- [titanium dioxide co-treated with Azoxymethane co-treated with Dextran Sulfate] results in decreased expression of EFEMP2 mRNA (PMID 29950665)
- [Benzo(a)pyrene co-treated with Dextran Sulfate] results in decreased expression of EFNA1 mRNA (PMID 26271895)
- [Dextran Sulfate co-treated with bisphenol A] results in decreased expression of EHD4 protein (PMID 35999755)
- [titanium dioxide co-treated with Azoxymethane co-treated with Dextran Sulfate] results in increased expression of EHHADH mRNA (PMID 29950665)
- EIF2AK2 protein affects the reaction [Dextran Sulfate results in increased expression of IL6 mRNA] (PMID 27920257)
- EIF2AK2 protein affects the reaction [Dextran Sulfate results in increased expression of NOS2 mRNA] (PMID 27920257)
- EIF2AK2 protein affects the reaction [Dextran Sulfate results in increased phosphorylation of RELA protein] (PMID 27920257)
- GW 506033X inhibits the reaction [Dextran Sulfate results in increased phosphorylation of EIF2AK2 protein] (PMID 27920257)
- evodiamine inhibits the reaction [Dextran Sulfate results in increased expression of EIF2B5 protein] (PMID 35362542)
- [Benzo(a)pyrene co-treated with Dextran Sulfate] results in increased expression of EIF3A mRNA (PMID 26271895)
- [titanium dioxide co-treated with Azoxymethane co-treated with Dextran Sulfate] results in decreased expression of ELANE mRNA (PMID 29950665)
- [titanium dioxide co-treated with Azoxymethane co-treated with Dextran Sulfate] results in decreased expression of ELMO2 mRNA (PMID 29950665)
- Erianin inhibits the reaction [Dextran Sulfate results in decreased expression of EMC2 protein] (PMID 32272095)
- evodiamine inhibits the reaction [Dextran Sulfate results in increased expression of ENO2 protein] (PMID 35362542)
- [Dextran Sulfate co-treated with bisphenol A] results in increased expression of ENO3 protein (PMID 35999755)
- Erianin inhibits the reaction [Dextran Sulfate results in decreased expression of ENO3 protein] (PMID 32272095)
- Erianin inhibits the reaction [Dextran Sulfate results in increased expression of ENPEP protein] (PMID 32272095)
- [Benzo(a)pyrene co-treated with Dextran Sulfate] results in decreased expression of ENTPD5 mRNA (PMID 26271895)
- [titanium dioxide co-treated with Azoxymethane co-treated with Dextran Sulfate] results in decreased expression of EP300 mRNA (PMID 29950665)
- [titanium dioxide co-treated with Azoxymethane co-treated with Dextran Sulfate] results in increased expression of ERBB2 mRNA (PMID 29950665)
- [titanium dioxide co-treated with Azoxymethane co-treated with Dextran Sulfate] results in increased expression of ERBB3 mRNA (PMID 29950665)
- [titanium dioxide co-treated with Azoxymethane co-treated with Dextran Sulfate] results in decreased expression of ERBB4 mRNA (PMID 29950665)
- EREG protein results in decreased susceptibility to Dextran Sulfate (PMID 15456865)
- evodiamine inhibits the reaction [Dextran Sulfate results in decreased expression of ERMP1 protein] (PMID 35362542)
- evodiamine inhibits the reaction [Dextran Sulfate results in decreased expression of ERO1A protein] (PMID 35362542)
- [titanium dioxide co-treated with Azoxymethane co-treated with Dextran Sulfate] results in decreased expression of ESAM mRNA (PMID 29950665)
- [titanium dioxide co-treated with Azoxymethane co-treated with Dextran Sulfate] results in decreased expression of ESR1 mRNA (PMID 29950665)
- Dextran Sulfate promotes the reaction [Zearalenone results in increased expression of ESR2 mRNA] (PMID 30270565)
- [titanium dioxide co-treated with Azoxymethane co-treated with Dextran Sulfate] results in decreased expression of EVL mRNA (PMID 29950665)
- [titanium dioxide co-treated with Azoxymethane co-treated with Dextran Sulfate] results in decreased expression of F10 mRNA (PMID 29950665)
- [Dextran Sulfate co-treated with bisphenol A] results in decreased expression of F11 protein (PMID 35999755)
- evodiamine inhibits the reaction [Dextran Sulfate results in increased expression of F11R protein] (PMID 35362542)
- [titanium dioxide co-treated with Azoxymethane co-treated with Dextran Sulfate] results in decreased expression of F13A1 mRNA (PMID 29950665)
- [titanium dioxide co-treated with Azoxymethane co-treated with Dextran Sulfate] results in decreased expression of F2R mRNA (PMID 29950665)
- [titanium dioxide co-treated with Azoxymethane co-treated with Dextran Sulfate] results in increased expression of F2RL1 mRNA (PMID 29950665)
- [titanium dioxide co-treated with Azoxymethane co-treated with Dextran Sulfate] results in decreased expression of F5 mRNA (PMID 29950665)
- [Serotonin co-treated with Dextran Sulfate] results in decreased expression of FAAH protein (PMID 30611738)
- [Benzo(a)pyrene co-treated with Dextran Sulfate] results in increased expression of FABP4 mRNA (PMID 26271895)
- Erianin inhibits the reaction [Dextran Sulfate results in increased expression of FABP4 protein] (PMID 32272095)
- evodiamine inhibits the reaction [Dextran Sulfate results in decreased expression of FABP5 protein] (PMID 35362542)
- [titanium dioxide co-treated with Azoxymethane co-treated with Dextran Sulfate] results in increased expression of FABP6 mRNA (PMID 29950665)
- evodiamine inhibits the reaction [Dextran Sulfate results in decreased expression of FAM136A protein] (PMID 35362542)
- evodiamine inhibits the reaction [Dextran Sulfate results in increased expression of FAM234A protein] (PMID 35362542)
- Erianin inhibits the reaction [Dextran Sulfate results in decreased expression of FAU protein] (PMID 32272095)
- evodiamine inhibits the reaction [Dextran Sulfate results in increased expression of FBLIM1 protein] (PMID 35362542)
- [titanium dioxide co-treated with Azoxymethane co-treated with Dextran Sulfate] results in decreased expression of FBLN2 mRNA (PMID 29950665)
- [titanium dioxide co-treated with Azoxymethane co-treated with Dextran Sulfate] results in decreased expression of FBLN5 mRNA (PMID 29950665)
- Erianin inhibits the reaction [Dextran Sulfate results in decreased expression of FBN1 protein] (PMID 32272095)
- evodiamine inhibits the reaction [Dextran Sulfate results in increased expression of FBN1 protein] (PMID 35362542)
- [titanium dioxide co-treated with Azoxymethane co-treated with Dextran Sulfate] results in decreased expression of FBN1 mRNA (PMID 29950665)
- [titanium dioxide co-treated with Azoxymethane co-treated with Dextran Sulfate] results in decreased expression of FCER1G mRNA (PMID 29950665)
- [titanium dioxide co-treated with Azoxymethane co-treated with Dextran Sulfate] results in decreased expression of FCGR1 mRNA (PMID 29950665)
- [titanium dioxide co-treated with Azoxymethane co-treated with Dextran Sulfate] results in decreased expression of FCGR2B mRNA (PMID 29950665)
- [titanium dioxide co-treated with Azoxymethane co-treated with Dextran Sulfate] results in decreased expression of FCGR3 mRNA (PMID 29950665)
- [titanium dioxide co-treated with Azoxymethane co-treated with Dextran Sulfate] results in decreased expression of FCGR4 mRNA (PMID 29950665)
- [titanium dioxide co-treated with Azoxymethane co-treated with Dextran Sulfate] results in increased expression of FCSK mRNA (PMID 29950665)
- Erianin inhibits the reaction [Dextran Sulfate results in decreased expression of FDX1 protein] (PMID 32272095)
- evodiamine inhibits the reaction [Dextran Sulfate results in increased expression of FDX1 protein] (PMID 35362542)
- [Dextran Sulfate co-treated with bisphenol A] results in decreased expression of FERMT3 protein (PMID 35999755)
- Erianin inhibits the reaction [Dextran Sulfate results in increased expression of FERMT3 protein] (PMID 32272095)
- [titanium dioxide co-treated with Azoxymethane co-treated with Dextran Sulfate] results in increased expression of FFAR2 mRNA (PMID 29950665)
- [titanium dioxide co-treated with Azoxymethane co-treated with Dextran Sulfate] results in increased expression of FFAR4 mRNA (PMID 29950665)
- evodiamine inhibits the reaction [Dextran Sulfate results in decreased expression of FGA protein] (PMID 35362542)
- Dextran Sulfate results in increased expression of and results in increased secretion of FGF15 protein (PMID 27580383)
- [titanium dioxide co-treated with Azoxymethane co-treated with Dextran Sulfate] results in decreased expression of FGF18 mRNA (PMID 29950665)
- [titanium dioxide co-treated with Azoxymethane co-treated with Dextran Sulfate] results in decreased expression of FGF2 mRNA (PMID 29950665)
- [titanium dioxide co-treated with Azoxymethane co-treated with Dextran Sulfate] results in increased expression of FGF23 mRNA (PMID 29950665)
- [titanium dioxide co-treated with Azoxymethane co-treated with Dextran Sulfate] results in increased expression of FGF8 mRNA (PMID 29950665)
- [titanium dioxide co-treated with Azoxymethane co-treated with Dextran Sulfate] results in increased expression of FGF9 mRNA (PMID 29950665)
- [titanium dioxide co-treated with Azoxymethane co-treated with Dextran Sulfate] results in decreased expression of FGFR1 mRNA (PMID 29950665)
- [Dextran Sulfate co-treated with bisphenol A] results in decreased expression of FHL1 protein (PMID 35999755)
- Erianin inhibits the reaction [Dextran Sulfate results in increased expression of FHL3 protein] (PMID 32272095)
- [Dextran Sulfate co-treated with bisphenol A] results in decreased expression of FLNA protein (PMID 35999755)
- Erianin inhibits the reaction [Dextran Sulfate results in increased expression of FLOT2 protein] (PMID 32272095)
- [titanium dioxide co-treated with Azoxymethane co-treated with Dextran Sulfate] results in decreased expression of FLT1 mRNA (PMID 29950665)
- [titanium dioxide co-treated with Azoxymethane co-treated with Dextran Sulfate] results in decreased expression of FLT4 mRNA (PMID 29950665)
- [titanium dioxide co-treated with Azoxymethane co-treated with Dextran Sulfate] results in decreased expression of FMO1 mRNA (PMID 29950665)
- [titanium dioxide co-treated with Azoxymethane co-treated with Dextran Sulfate] results in decreased expression of FMOD mRNA (PMID 29950665)
- [titanium dioxide co-treated with Azoxymethane co-treated with Dextran Sulfate] results in decreased expression of FN1 mRNA (PMID 29950665)
- Dextran Sulfate promotes the reaction [Capsaicin results in increased expression of FOS protein] (PMID 18687398)
- GRK6 mutant form promotes the reaction [Dextran Sulfate promotes the reaction [Capsaicin results in increased expression of FOS protein]] (PMID 18687398)
- [titanium dioxide co-treated with Azoxymethane co-treated with Dextran Sulfate] results in increased expression of FOXA2 mRNA (PMID 29950665)
- [titanium dioxide co-treated with Azoxymethane co-treated with Dextran Sulfate] results in increased expression of FOXA3 mRNA (PMID 29950665)
- [titanium dioxide co-treated with Azoxymethane co-treated with Dextran Sulfate] results in increased expression of FOXO3 mRNA (PMID 29950665)
- [titanium dioxide co-treated with Azoxymethane co-treated with Dextran Sulfate] results in decreased expression of FOXO4 mRNA (PMID 29950665)
- Chlorpyrifos inhibits the reaction [Dextran Sulfate results in increased expression of FOXP3 mRNA] (PMID 31807802)
- Tetrachlorodibenzodioxin inhibits the reaction [Dextran Sulfate results in increased methylation of FOXP3 gene] (PMID 21858153)
- [titanium dioxide co-treated with Azoxymethane co-treated with Dextran Sulfate] results in increased expression of FPGT mRNA (PMID 29950665)
- [titanium dioxide co-treated with Azoxymethane co-treated with Dextran Sulfate] results in decreased expression of FPR1 mRNA (PMID 29950665)
- [titanium dioxide co-treated with Azoxymethane co-treated with Dextran Sulfate] results in decreased expression of FPR2 mRNA (PMID 29950665)
- [titanium dioxide co-treated with Azoxymethane co-treated with Dextran Sulfate] results in increased expression of FPR3 mRNA (PMID 29950665)
- [titanium dioxide co-treated with Azoxymethane co-treated with Dextran Sulfate] affects the expression of FPR-RS6 mRNA (PMID 29950665)
- gingerol inhibits the reaction [Dextran Sulfate results in decreased expression of FSHB protein] (PMID 28421826)
- Sulfasalazine inhibits the reaction [Dextran Sulfate results in decreased expression of FSHB protein] (PMID 28421826)
- [titanium dioxide co-treated with Azoxymethane co-treated with Dextran Sulfate] results in decreased expression of FSHR mRNA (PMID 29950665)
- [titanium dioxide co-treated with Azoxymethane co-treated with Dextran Sulfate] results in decreased expression of FST mRNA (PMID 29950665)
- [titanium dioxide co-treated with Azoxymethane co-treated with Dextran Sulfate] results in decreased expression of FSTL3 mRNA (PMID 29950665)
- [Azoxymethane co-treated with Dextran Sulfate] results in increased expression of FTH1 protein (PMID 39551424)
- sinpeinine A inhibits the reaction [[Azoxymethane co-treated with Dextran Sulfate] results in increased expression of FTH1 protein] (PMID 39551424)
- evodiamine inhibits the reaction [Dextran Sulfate results in decreased expression of FUCA1 protein] (PMID 35362542)
- [titanium dioxide co-treated with Azoxymethane co-treated with Dextran Sulfate] results in decreased expression of FXYD1 mRNA (PMID 29950665)
